Pathway figure: Illustration of hBM-MSC-Ex stimulates cutaneous wound healing by regulating the TGFB/Smad signal pathway
Paper: Human bone marrow mesenchymal stem cell-derived exosomes stimulate cutaneous wound healing mediates through TGF-β/Smad signaling pathway. Tiechao Jiang, et al. Stem Cell Res Ther. 2020;11:198. PMC7245763, F5
Text mining of the figure suggests these Homo sapiens genes: SMAD7, SMAD1, SMAD4, SMAD5, SMAD6, SMAD9, SMAD2, SMAD3, ACTA1

Caption: Illustration of hBM-MSC-Ex stimulates cutaneous wound healing by regulating the TGF-β/Smad signal pathway. hBM-MSC-Ex inhibited TGF-β1 and activated TGF-β3 expression; TGF-β isoforms and activins stimulate intracellular signaling via Smad-2/3 transcription factors; phosphorylated Smad-2 and Smad-3 bind to Smad-4 leading to the transcription and expression of α-SMA; inhibitory Smad7 are activated by the binding of the TGF-β super family to the cell surface receptors
